A drug

## Properties
  Formula: C6508H10063N1727O2027S40
  Exact mass: 146121.6269
  Mol weight: 146211.56
  Type: Peptide Bispecific antibody
  Sequence: (A chain) EVQLVESGPG LVKPSETLSL TCTVSGFSLT RFGVHWVRQP PGKGLEWLGV IWRGGSTDYN AAFVSRLTIS KDNSKNQVSL KLSSVTAADT AVYYCSNHYY GSSDYALDNW GQGTLVTVSS ASTKGPSVFP LAPSSKSTSG GTAALGCLVK DYFPEPVTVS WNSGALTSGV HTFPAVLQSS GLYSLSSVVT VPSSSLGTQT YICNVNHKPS NTKVDKKVEP KSCDKTHTCP PCPAPELLGG PSVFLFPPKP KDTLMISRTP EVTCVVVDVS HEDPEVKFNW YVDGVEVHNA KTKPREEQYG STYRVVSVLT VLHQDWLNGK EYKCKVSNKA LPAPIEKTIS KAKGQPREPQ VYTLPPSREE MTKNQVSLWC LVKGFYPSDI AVEWESNGQP ENNYKTTPPV LDSDGSFFLY SKLTVDKSRW QQGNVFSCSV MHEALHNHYT QKSLSLSPGK (B chain) EVQLVQSGAE VKKPGASVKV SCKASGFTFT SYYIHWVRQA PGQGLEWIGW IYPENDNTKY NEKFKDRVTI TADTSTSTAY LELSSLRSED TAVYYCARDG YSRYYFDYWG QGTLVTVSSA STKGPSVFPL APSSKSTSGG TAALGCLVKD YFPEPVTVSW NSGALTSGVH TFPAVLQSSG LYSLSSVVTV PSSSLGTQTY ICNVNHKPSN TKVDKKVEPK SCDKTHTCPP CPAPELLGGP SVFLFPPKPK DTLMISRTPE VTCVVVDVSH EDPEVKFNWY VDGVEVHNAK TKPREEQYGS TYRVVSVLTV LHQDWLNGKE YKCKVSNKAL PAPIEKTISK AKGQPREPQV YTLPPSREEM TKNQVSLSCA VKGFYPSDIA VEWESNGQPE NNYKTTPPVL DSDGSFFLVS KLTVDKSRWQ QGNVFSCSVM HEALHNHYTQ KSLSLSPGK (C chain) DIQMTQSPSS LSASVGDRVT ITCKASQDVR NLVVWFQQKP GKAPKLLIYS GSYRYSGVPS RFSGSGSGTD FTLTISSLQP EDFATYYCQQ HYSPPYTFGQ GTKVEIKRTV AAPSVFIFPP SDEQLKSGTA SVVCLLNNFY PREAKVQWKV DNALQSGNSQ ESVTEQDSKD STYSLSSTLT LSKADYEKHK VYACEVTHQG LSSPVTKSFN RGEC (D chain) DIVMTQSPDS LAVSLGERAT INCKSSQSLL NSRTRKNYLA WYQQKPGQSP KLLIYWTSTR KSGVPDRFSG SGSGTDFTLT ISSLQAEDVA VYYCKQSFIL RTFGQGTKVE IKRTVAAPSV FIFPPSDEQL KSGTASVVCL LNNFYPREAK VQWKVDNALQ SGNSQESVTE QDSKDSTYSL SSTLTLSKAD YEKHKVYACE VTHQGLSSPV TKSFNRGEC (Disulfide bridge: A22-A95, A147-A203, A223-D214, A229-B228, A232-B231, A264-A324, A370-A428, B22-B96, B146-B202, B222-C219, B263-B323, B369-B427, C23-C94, C139-C199, D23-D88, D134-D194)

## Efficacy
  Antineoplastic

## Targets
  FCRL5
  CD3E

The drug described above: Cevostamab (USAN/INN)
KEGG drug D11984

## Classification
  Target-based classification of drugs > Cell surface molecules and ligands > Other cell surface molecules > CD molecules > CD3E
  Target-based classification of drugs > Not elsewhere classified > Organismal systems > Immune system > FCRL5

## Cross-references
  CAS: 2249888-53-5
  PubChem: 497620397
